Pathway figure: Working model for reciprocal regulation between the CSN complex and the NFKB signaling pathway
Paper: IKK-mediated Regulation of the COP9 Signalosome via Phosphorylation of CSN5. Jingzi Zhang, et al. J Proteome Res. ;19(3):1119-1130. PMC7299130, F7

Caption: Working model for reciprocal regulation between the CSN complex and the NF-κB signaling pathway.
